Organism: Homo sapiens

Regulation collected from pathway and interaction resources:
- Signalling regulators without a cited paper, each acts on [this gene product]: ATM [SPIKE]
- Binding partners, no direction known: ACIN1 [HPRD, SPIKE; PMID 16169070]; ASF1A [HPRD, SPIKE; PMID 16169070]; CCT3 [HPRD, SPIKE; PMID 16169070]; PAFAH1B1 [HINT, HPRD, IntAct, Lit-BM-17; PMID 10727864, 12885786, 15572112, 33961781, 19622634, 27173435]; PAFAH1B3 [HINT, HPRD, HuRI, IntAct, SPIKE; PMID 33961781, 11522926, 16189514, 32296183]; PPP1R12C [HPRD, SPIKE; PMID 16169070]; PRKN [HPRD, SPIKE; PMID 16169070]; REXO1 [HPRD, SPIKE; PMID 16169070]; RPLP0 [HPRD, SPIKE; PMID 16169070]; SLA [HPRD, SPIKE; PMID 16169070]; SNUPN [HPRD, SPIKE; PMID 16169070]; TIMM50 [HPRD, SPIKE; PMID 16169070]; ZFP36L1 [HPRD, SPIKE; PMID 16169070]

Intercellular roles and location: ecm, intracellular

Target: PAFAH1B2
Identifier: P68402
Protein name: Platelet-activating factor acetylhydrolase IB subunit alpha2